MNXR120946: bacteriochlorophyll a synthase

Reaction: diphosphate (MNXM11) + geranylgeranyl bacteriochlorophyllide b (MNXM731683) = H(+) (MNXM1) + bacteriochlorophyllide b (MNXM726548) + (2E,6E,10E)-geranylgeranyl diphosphate (MNXM728266)
Mass and charge balanced.
EC numbers: 2.5.1.133 (bacteriochlorophyll a synthase)

The same reaction in each source database:
- MetaCyc RXN-17480: bacteriochlorophyllide b + geranylgeranyl diphosphate + H+ => geranylgeranyl bacteriochlorophyllide b + diphosphate
